Organism: Homo sapiens
Source: DisGeNet, disease

Members (8):
- CCL2, CXCL8, IFNG, IL10, IL1B, IL4, MMP2, TNF

Category: Leishmaniasis, New World